Phosphorylation events in TLR signaling
Protein phosphatases in TLR signaling. Clovis H. T. Seumen, et al. Cell Commun Signal. 2021;19:45. PMC8058998, F1

Phosphorylation events in TLR signaling. TLRs recognize their respective ligands at the cell surface or endosomes, leading to recruitment of MyD88. A receptor complex (Myddosome or Triffosome) is formed with IRAK4 and IRAK1 (and IRAK2 in the late phase). IRAK4 phosphorylates IRAK1, and the TRAF6-IRAK1 complex dissociates from MyD88. IRAK1 undergoes autophosphorylation and is degraded by the proteasome upon Pellino-1-mediated polyubiquitination. Pellino-1 and TRAF6 recruit TAK1-TAB2-TAB1 complex and IKKα/β-NEMO Complex. TAK1 is autophosphorylated and phosphorylates IKKα/β-NEMO Complex. Subsequently, IKKα/β phosphorylates IκBα bound to NF-κB p65. The latter is released and translocates to the nucleus. In the TRIF dependent pathway, TRAF6 recruits either RIPK1 and activates the IKK-IκBα-NF-κB p65 axis, or IRF5. On the other hand, TRAF3 recruits NAP1-TANK-TAB1 and NEMO-IKKε-TBK1 complexes, upon which TANK phosphorylates and activates IKKε and TBK1. Both kinases trigger IRF3 or IRF7-mediated type-I interferon production. Phosphorylated tyrosine, serine and threonine residues are represented by white, green, and circles red, respectively. Activation (ubiquitination or phosphorylation) and translocation are indicated by plain or dashed arrows, respectively

Candidate Homo sapiens genes, from OCR of the figure and alias matching: BTK, IRAK4, IRAK1, TRAF6, TRAF3, RIPK1, TBK1, IRF5, IRF7, IRF3, MAL, MYD88, IRAK2, TAB2, TAB1
